Regulator: STE20
Species: Saccharomyces cerevisiae S288C
Database: Saccharomyces Genome Database
Regulator gene: YHL007C, mitogen-activated protein kinase kinase kinase kinase STE20

Repressed targets (4):
- HHF1 (YBR009C), histone H4
- HSP12 (YFL014W), lipid-binding protein HSP12: chromatin immunoprecipitation-qPCR, cellular response to salt stress
- ALD3 (YMR169C), aldehyde dehydrogenase (NAD(+)) ALD3: chromatin immunoprecipitation-qPCR, cellular response to salt stress
- HHF2 (YNL030W), histone H4
